Pathway: pyrroloquinoline quinone biosynthesis
Organism: Streptomyces rochei (Streptomyces parvullus)

Class: Cofactor biosynthesis

Member: PqqA peptide cyclase, gene pqqE, UniProt P59749, EC 1.21.98.4
  [PQQ precursor protein] + S-adenosyl-L-methionine = E-Y cross-linked-[PQQ precursor protein] + 5'-deoxyadenosine + L-methionine + H(+) [RHEA:56836]
  Cofactors: [4Fe-4S] cluster
  Evidence for the pathway: by sequence model
